# References for The Occludin (Occludin) Family (TC 9.B.41)

Blasig, I.E., C. Bellmann, J. Cording, G. Del Vecchio, D. Zwanziger, O. Huber, and R.F. Haseloff. (2011). Occludin protein family: oxidative stress and reducing conditions. Antioxid Redox Signal 15: 1195-1219.
Chou, A., A. Lee, K.J. Hendargo, V.S. Reddy, M.A. Shlykov, H. Kuppusamykrishnan, A. Medrano-Soto, and M.H. Saier, Jr. (2017). Characterization of the Tetraspan Junctional Complex (4JC) superfamily. Biochim. Biophys. Acta. Biomembr 1859: 402-414.
Chu, Y., Y. Zhu, Y. Zhang, X. Liu, Y. Guo, L. Chang, X. Yun, Z. Wei, Y. Xia, and Y. Dai. (2021). Tetrandrine attenuates intestinal epithelial barrier defects caused by colitis through promoting the expression of Occludin via the AhR-miR-429 pathway. FASEB J. 35: e21502.
Cording, J., R. Günther, E. Vigolo, C. Tscheik, L. Winkler, I. Schlattner, D. Lorenz, R.F. Haseloff, K.M. Schmidt-Ott, H. Wolburg, and I.E. Blasig. (2015). Redox Regulation of Cell Contacts by Tricellulin and Occludin: Redox-Sensitive Cysteine Sites in Tricellulin Regulate Both Tri- and Bicellular Junctions in Tissue Barriers as Shown in Hypoxia and Ischemia. Antioxid Redox Signal 23: 1035-1049.
Franke, W.W. (2009). Discovering the molecular components of intercellular junctions--a historical view. Cold Spring Harb Perspect Biol 1: a003061.
Jin, Y., I. Uchida, K. Eto, T. Kitano, and S. Abe. (2008). Size-selective junctional barrier and Ca2+-independent cell adhesion in the testis of Cynops pyrrhogaster: expression and function of occludin. Mol Reprod Dev 75: 202-216.
Monaco, A., B. Ovryn, J. Axis, and K. Amsler. (2021). The Epithelial Cell Leak Pathway. Int J Mol Sci 22:.
Riazuddin, S., Z.M. Ahmed, A.S. Fanning, A. Lagziel, S. Kitajiri, K. Ramzan, S.N. Khan, P. Chattaraj, P.L. Friedman, J.M. Anderson, I.A. Belyantseva, A. Forge, S. Riazuddin, and T.B. Friedman. (2006). Tricellulin is a tight-junction protein necessary for hearing. Am J Hum Genet 79: 1040-1051.
Tash, B.R., M.C. Bewley, M. Russo, J.M. Keil, K.A. Griffin, J.M. Sundstrom, D.A. Antonetti, F. Tian, and J.M. Flanagan. (2012). The occludin and ZO-1 complex, defined by small angle X-ray scattering and NMR, has implications for modulating tight junction permeability. Proc. Natl. Acad. Sci. USA 109: 10855-10860.
Yaffe, Y., J. Shepshelovitch, I. Nevo-Yassaf, A. Yeheskel, H. Shmerling, J.M. Kwiatek, K. Gaus, M. Pasmanik-Chor, and K. Hirschberg. (2012). The MARVEL transmembrane motif of occludin mediates oligomerization and targeting to the basolateral surface in epithelia. J Cell Sci 125: 3545-3556.